ATPase complex (ATPase complex [mitochondrial inner membrane])
Signalling relations curated in SPIKE. Organism: Homo sapiens.
Generated from Reactome ATPase_complex__mitochondrial_inner_membrane_1

- Complex with members: ATPase CF(0), ATP5PO, ATPase CF(1)